Pathway figure: Survival of Adult Spiral Ganglion Neurons Requires erbB Receptor Signaling in the Inner Ear
Paper: Survival of Adult Spiral Ganglion Neurons Requires erbB Receptor Signaling in the Inner Ear. Konstantina Stankovic, et al. J Neurosci. 2004 Oct 6;24(40):8651-8661. PMC6729966, F10
Text mining of the figure suggests these Homo sapiens genes: ERBB3, EGFR, ERBB2, NRG1, ERBB4, NRG3, NRG4, NRG2, NTS

Caption: Schematic of putative NRG-erbB signaling in the cochlea. NRG expressed by SGNs activates erbB receptors in the supporting cells. erbB receptor signaling induces expression of neurotrophins (most likely NT3) by the supporting cells, which then induces the survival of the SGNs through their Trk receptors. An indirect pathway may also exist: e.g., supporting cells produce a factor that acts on hair cells, which then release neurotrophins.
